EC 2.7.8.43: lipid A phosphoethanolamine transferase (BRENDA) (part 2 of 3)
Variants in Campylobacter jejuni: construction of several enzyme mutant strains, overview [Cullen 2013]; generation of a mutant in Campylobacter jejuni 81-176 by interruption of cj0256 results in the absence of pEtN modifications on lipid A as well as FlgG [Cullen 2010]; H358A (site-directed mutagenesis, mutation of a potential zinc binding residue) [Fage 2014]; H440A (site-directed mutagenesis, mutation of a potential zinc binding residue) [Fage 2014]; N308A (site-directed mutagenesis, mutation of a potential zinc binding residue) [Fage 2014]; S309A (site-directed mutagenesis, mutation of a potential zinc binding residue) [Fage 2014]; T266A (site-directed mutagenesis, mutation of a potential zinc binding residue) [Fage 2014]; T266S (site-directed mutagenesis, mutation of a potential zinc binding residue) [Fage 2014]
Subunits in Campylobacter jejuni: x * 36700, recombinant His-tagged wild-type, SDS-PAGE [Fage 2014]; enzyme structure analysis, overview [Fage 2014]
Molecular weight in Campylobacter jejuni: 36700 Da [Fage 2014]
Crystal structure in Campylobacter jejuni: purified recombinant His-tagged wild-type and selenomethionine-labeled enzyme EptC, sitting drop vapour diffusion method, mixing of 0.004 ml of 30 mg/ml protein in 25 mM NaCl, 10 mM HEPES, pH 7.5, with 0.001 ml of precipitant solution containing 200 mM diammonium phosphate, 15% w/v PEG 3350, 22°C, X-ray diffraction structure determination and analysis at 2.40-2.80 A resolution, molecular replacement [Fage 2014]
Cloning in Campylobacter jejuni: gene cj0256 or eptC [Cullen 2013]; gene cj0256, DNA and amino acid sequence determination and analysis, recombinant expression in Escherichia coli K-12 strain W3110/EC01 [Cullen 2010]; gene eptC, recombinant expression of C-terminally Gly6-His8-tagged enzyme in Escherichia coli strain BL21(DE3), recombinant expression of His-tagged enzyme as selenomethionine-labeled enzyme [Fage 2014]
Purification in Campylobacter jejuni: recombinant His-tagged wild-type and selenomethionine-labeled enzyme from Escherichia coli strain BL21(DE3) by nickel affinity chromatography and gel filtration [Fage 2014]
Names used in Campylobacter jejuni: Cj0256 [Cullen 2013, Cullen 2012, Cullen 2010]; EptC [Cullen 2013, Cullen 2012, Fage 2014]; pEtN transferase [Cullen 2013, Cullen 2012, Cullen 2010, Fage 2014]; phosphoethanolamine transferase [Cullen 2013, Cullen 2012, Cullen 2010, Fage 2014]; Cj0256 (locus name) [Fage 2014]

Protein in Salmonella enterica: eptA (P36555) (serovar typhimurium, gene eptA or pmrC) [Herrera 2010]; pmrA (Q8Z1P4) [Lee 2004]; eptA (P36555), pmrA (Q8Z1P4) (eptA (P36555): serovar Typhimurium, gene pmrC; pmrA (Q8Z1P4): serovar Typhimurium, gene pmrA) [Tamayo 2005]; pmrA (Q8Z1P4) (serovar Typhimurium, gene pmrA) [Farizano 2012, Gunn 1998]
Natural substrates and products in Salmonella enterica: diacylphosphatidylethanolamine + lipid A -> diacylglycerol + lipid A 1-(2-aminoethyl diphosphate) (addition of phosphoethanolamine to the phosphate group at the 1-position of lipid A) [Tamayo 2005]; diacylphosphatidylethanolamine + lipid A -> diacylglycerol + lipid A 4'-(2-aminoethyl diphosphate) (addition of phosphoethanolamine to the phosphate group at the 4'-position of lipid A) [Tamayo 2005]
Substrates and products in Salmonella enterica: enzyme EptA catalyses the periplasmic addition of the positively charged substituent phosphoethanolamine to lipid A controlled by the PmrA transcriptional regulator and conferring resistance to cationic antimicrobial peptides, including polymyxin [Herrera 2010]
Activators (+) in Salmonella enterica: the PmrA-activated pmrC gene encodes an inner membrane protein that is required for the incorporation of phosphoethanolamine into lipid A and for polymyxin B resistance, mutational analysis, overview [Lee 2004]
Inhibitors (-) in Salmonella enterica: LpxT (role for LpxT in the reduction of enzyme EptA activity. Loss of Salmonella lpxT greatly increases modification of lipid A through enzyme EptA. LpxT catalyses the phosphorylation of lipid A at the 1-position) [Herrera 2010]
Function in Salmonella enterica: malfunction (although Salmonella lipid A is more prevalently modified with L-4-aminoarabinose, loss of Salmonella lpxT greatly increases modification of lipid A through enzyme EptA, and LpxT-dependent lipid A modification is not restored in the DELTAeptA mutant. LpxT catalyses the phosphorylation of lipid A at the 1-position forming 1-diphosphate lipid A increasing the negative charge of the bacterial surface) [Herrera 2010]; metabolism (PmrA is activated under Mg2+ limiting growth conditions or upon exposure to cationic antimicrobial peptides. Under these conditions PmrA activation is mediated by a second two-component system, PhoP/PhoQ. activation of PhoP in Salmonella induces the synthesis of PmrD, which regulates PmrA activity post-transcriptionally by preventing dephosphorylation of PmrA) [Herrera 2010]; physiological function (EptA-dependent lipid A modification is required for resistance to polymyxin B. Expression of EptA (PmrC) is under the control of PmrA/PmrB) [Herrera 2010]; malfunction (a pbgP/pmrC double mutant resembled a pmrA mutant both in its lipid A profile and in its susceptibility to polymyxin B, mutation of the pmrC gene results in lipid A that lacks phosphoethanolamine. The inactivation of both the pmrC and pbgP genes in the polymyxin B-resistant pmrA505 genetic background reduces polymyxin B resistance to the levels of the pmrA null mutant) [Lee 2004]; metabolism (the PmrA-activated pmrC gene encodes an inner membrane protein that is required for the incorporation of phosphoethanolamine into lipid A and for polymyxin B resistance. The pbg operon and the pmrC genes are solely responsible for PmrA-regulated polymyxin B resistance, but the pmrC gene is dispensable for resistance to Fe3+) [Lee 2004]; physiological function (the PmrA/PmrB regulatory system of Salmonella enterica controls the modification of lipid A with aminoarabinose and phosphoethanolamine, the PmrA-dependent modification of lipid A with aminoarabinose and phosphoethanolamine is responsible for PmrA-regulated polymyxin B resistance) [Lee 2004]; metabolism (the PmrA-regulated pmrC gene product mediates the addition of phosphoethanolamine to the 1-position of lipid A and affect resistance to polymxin B, while the PmrA-regulated STM4118 (cptA) gene is necessary for the addition of phosphoethanolamine to the lipopolysacchride core, which is not affected by PmrC, overview. The PmrA-regulated pmrC gene product mediates the addition of phosphoethanolamine to the 1-position of lipid A and affect resistance to polymxin B) [Tamayo 2005]
Function in Salmonella enterica: metabolism (the two-component regulatory system PmrA/PmrB controls in part the modifications of the Salmonella enterica serovar Typhimurium lipopolysaccharide with the addition of 4-aminoarabinose to the lipid A and phosphoethanolamine to the lipid A and core in response to the in vivo environment) [Tamayo 2005]; physiological function (the PmrA-regulated pmrC gene product mediates the addition of phosphoethanolamine to the 1-position of lipid A and affect resistance to polymxin B) [Tamayo 2005]; physiological function (the two-component regulatory system PmrA/PmrB controls in part the modifications of the Salmonella enterica serovar Typhimurium lipopolysaccharide with the addition of 4-aminoarabinose to the lipid A and phosphoethanolamine to the lipid A and core in response to the in vivo environment) [Tamayo 2005]; malfunction (phenotypes of mutants of PmrA-dependent genes pbgE2 and pbgE3, overview) [Farizano 2012]; metabolism (under PmrA regulator activation, the expression of wzzfepE and wzzst genes is induced, and their products are required to determine the O-antigen chain length. Wzzst protein is necessary to maintain the balance of 4-aminoarabinose and phosphoethanolamine lipid A modifications. The interaction of the PmrA-dependent pbgE2 and pbgE3 gene products is important for the formation of the short O-antigen region, protein Wzzst is unable to interact with itself or with the PbgE2 or PbgE3 protein) [Farizano 2012]; physiological function (PmrAB is the global regulatory system that controls lipopolysaccharide modification, leading to a coordinate regulation of 4-aminoarabinose incorporation and O-antigen chain length to respond against the host defense mechanisms. The PmrAB two-component system consists of the PmrA response regulator and the PmrB sensor, which is able to sense Fe3+, activating the system. The PmrAB two-component system activation promotes a remodeling of lipid A and the core region by addition of 4-aminoarabinose and/or phosphoethanolamine. These PmrA-dependent activities are produced by activation of ugd, pbgPE, pmrC, cpta, and pmrG transcription. Lipid A profiles from wild-type and mutant strains, overview) [Farizano 2012]; malfunction (JSG435 carries a mutant pmrA locus allele (pmrA505) that results in high level polymyxin resistance, probably due to constitutive expression of PmrA/PmrB-activated genes) [Gunn 1998]; metabolism (two unlinked PmrA/PmrB-regulated loci, designated pmrE and pmrF, are identified as necessary for resistance of the organism to polymyxin B and for the addition of aminoarabinose to lipid A. Genes immediately flanking this putative operon are also regulated by PmrA/PmrB and/or have been associated with Salmonella typhimurium polymyxin resistance) [Gunn 1998]
Expression in Salmonella enterica: expression of EptA (PmrC) is under the control of PmrA/PmrB [Herrera 2010]
Localisation in Salmonella enterica: periplasm [Herrera 2010]
Variants in Salmonella enterica: JSG435 carries a mutant pmrA locus allele (pmrA505), JSG435 is mutagenized with the transposon Tn10d. Chromosomal mapping of the transposon insertions of the two polymyxin B sensitive strains shows them to be located at 50-52 centisomes (JSG485) and 43-45 centisomes (JSG486), thus eliminating the possibility that mutations in these regulatory loci are responsible for the observed phenotypic change [Gunn 1998]
Cloning in Salmonella enterica: gene pmrA, sequence comparisons with Neisseria meningitidis phosphoethanolamine phosphotransferases lptA, lpt3, and lpt6 [Tamayo 2005]; gene pmrC [Tamayo 2005]
Names used in Salmonella enterica: EptA [Herrera 2010, Tamayo 2005]; PmrC [Herrera 2010, Tamayo 2005]; phosphoethanolamine transferase [Tamayo 2005]; PmrA [Tamayo 2005, Farizano 2012, Gunn 1998]; polymyxin resistance protein A [Tamayo 2005]; polymyxin resistance protein C [Tamayo 2005]

Protein in Neisseria gonorrhoeae: lptA (Q5F6F3) (gene lptA) [Handing 2015]; gene lptA [Lewis 2009, Lewis 2013, Packiam 2014]
Natural substrates and products in Neisseria gonorrhoeae: diacylphosphatidylethanolamine + lipid A -> diacylglycerol + lipid A 4'-(2-aminoethyl diphosphate) (addition of phosphoethanolamine to the phosphate group at the 4'-position of lipid A) [Handing 2015, Lewis 2009]; diacylphosphatidylethanolamine + lipid A -> diacylglycerol + lipid A 1-(2-aminoethyl diphosphate) (addition of phosphoethanolamine to the phosphate group at the 1-position of lipid A) [Lewis 2009]; diacylphosphatidylethanolamine + lipid A -> diacylglycerol + lipid A 4'-(2-aminoethyl diphosphate) [Packiam 2014]
Substrates and products in Neisseria gonorrhoeae: phosphoethanolamine substitution at both the 1 and 4' positions of lipid A, component of lipooligosaccharide. Lipooligosaccharide structure analysis by MALDI-TOF mass spectrometry, overview [Lewis 2009]
Function in Neisseria gonorrhoeae: malfunction (loss of the enzyme activity increases bacterial sensitivity to killing by human complement and cationic antimicrobial peptides, lptA mutant Neisseria gonorrhoeae is significantly more sensitive to killing by human neutrophils) [Handing 2015]; physiological function (LptA is important for Neisseria gonorrhoeae defence against non-oxidative components produced by polymorphonuclear leukocytes, PMNs. Infection of humans with Neisseria gonorrhoeae is marked by an influx of neutrophils to the site of infection. Enzyme LptA-catalysed modification of lipooligosaccharide enhances gonococcal defence against human neutrophils and enhances survival of the bacteria from the human inflammatory response during acute gonorrhoea. Three mechanisms underlie the increased sensitivity of lptA mutant bacteria to neutrophils: (i) lptA mutant bacteria are more likely to reside in mature phagolysosomes than LptA expressing bacteria, (ii) lptA mutant bacteria are more sensitive to killing by components found in neutrophil granules, including CAP37/azurocidin, human neutrophil peptide 1 and the serine protease cathepsin G, (iii) lptA mutant bacteria are more susceptible to killing by antimicrobial components that are exocytosed from neutrophils, including those decorating neutrophil extracellular traps) [Handing 2015]; malfunction (loss of phosphoethanolamine substitution from the lipid A component of lipooligosaccharide, due to insertional inactivation of lptA, results in increased gonococcal susceptibility to polymyxin B. Loss of phosphoethanolamine attached to lipid A at 4' position renders strain FA19 susceptible to complement killing. Serum killing of the lptA mutant occurs through the classical complement pathway. Both serum and polymyxin B resistance as well as phosphoethanolamine decoration of lipid A are restored in the lptA-null mutant by complementation with wild-type lptA) [Lewis 2009]; malfunction (loss of phosphoethanolamine from lipid A diminishes binding of the complement regulatory protein C4b binding protein (C4BP) to the FA19 porin B (PorB), providing a molecular basis to explain the susceptibility of an lptA null strain of FA19 to killing by normal human serum. Loss of phosphoethanolamine from lipid A also affects binding of the alternative pathway regulator factor H to PorB of some strains, e.g. strains 252 and 1291, but not of strains FA1090 and 273. Complementation of lptA null strains with lptA restores C4BP binding, decreased C4b deposition, and increased resistance to killing by normal human serum) [Lewis 2013]
Function in Neisseria gonorrhoeae: physiological function (phosphoethanolamine-lipid A contributes to serum resistance by modulating factor H binding) [Lewis 2013]; malfunction (wild-type Neisseria gonorrhoeae strain FA1090 has a survival advantage relative to a PEA transferase A (lptA) mutant in the human urethral-challenge and murine lower genital tract infection models. Purified lipooligosaccharide containing lipid A devoid of the phosphoethanolamine modification and an lptA mutant of strain FA19 induce significantly lower levels of NF-kappaB in human embryonic kidney Toll-like receptor 4 (TLR4) cells and murine embryonic fibroblasts than wild-type lipooligosaccharide of the parent strain. Vaginal proinflammatory cytokines and chemokines are not elevated in female mice infected with the isogenic lptA mutant, in contrast to mice infected with the wild-type and complemented lptA mutant bacteria. lptA mutant bacteria are more susceptible to human and murine cathelicidins due to increased binding by these peptides and that the differential induction of NF-kappaB by wild-type and unmodified lipid A is more pronounced in the presence of cationic antimicrobial peptides. Wild-type but not lptA mutant gonococci induce a proinflammatory response during infection) [Packiam 2014]; physiological function (wild-type Neisseria gonorrhoeae strain FA1090 has a survival advantage relative to a PEA transferase A (lptA) mutant in the human urethral-challenge and murine lower genital tract infection models. Wild-type lipid A stimulates the humanTLR4-MD2-CD14 complex) [Packiam 2014]
Variants in Neisseria gonorrhoeae: construction of gene lptA mutant and complement strains from strain FA 1090 [Handing 2015]; piliated colony variants of strain FA19 are transformed with plasmid or chromosomal DNA preparations bearing insertionally inactivated lpt3, lpt6, or lptA genes prepared previously from Neisseria meningitidis strain NMB [Lewis 2009]; construction of a leptA knockout mtant [Packiam 2014]
Cloning in Neisseria gonorrhoeae: gene lptA [Handing 2015, Lewis 2009]
Names used in Neisseria gonorrhoeae: lipooligosaccharide phosphoethanolamine transferase A [Handing 2015]; LOS PEA transferase A [Handing 2015]; LptA [Handing 2015, Lewis 2009, Lewis 2013]; PEA transferase A [Packiam 2014]

Protein in [Haemophilus] ducreyi: HD_0852 (Q7VMW0) (gene lptA; HD_0852 (Q7VMW0): human-passaged variant of class I clinical isolate 35000) [Trombley 2015]
Natural substrates and products in [Haemophilus] ducreyi: enzyme LptA modifies lipid A with phosphoethanolamine, mass spectrometric analysis. Haemophilus ducreyi lipopolysaccharide contains one phosphoethanolamine on its lipid A and one phosphoethanolamine on its core oligosaccharide [Trombley 2015]
Substrates and products in [Haemophilus] ducreyi: diacylphosphatidylethanolamine + lipid A -> diacylglycerol + lipid A 1-(2-aminoethyl diphosphate) [Trombley 2015]; diacylphosphatidylethanolamine + lipid A -> diacylglycerol + lipid A 4'-(2-aminoethyl diphosphate) [Trombley 2015]
Function in [Haemophilus] ducreyi: malfunction (deletion of two putative PEA transferase genes in Haemophilus ducreyi increases susceptibility to HBD-3) [Trombley 2015]; physiological function (enzyme LptA is required for phosphoethanolamine modification of lipid A and contributes to resistance of the organism against the human antimicrobial peptides alpha-defensin and beta-defensin, mechanism of resistance to alpha-defensins, overview. Gene lptA is not required for survival in vivo) [Trombley 2015]; physiological function (phosphoethanolamine transferase LptA in Haemophilus ducreyi modifies lipid A and contributes to human defensin resistance in vitro. The PEA transferase genes confer resistance to alpha and beta-defensins but not to cathelicidin or human serum. Genes lptA is not required for survival in vivo) [Trombley 2015]
Variants in [Haemophilus] ducreyi: generation of an lptA deletion mutant strain using plasmid pMEB256, with or without combined deletions of genes ptdA and ptdB [Trombley 2015]
Cloning in [Haemophilus] ducreyi: gene HD_0852 or lptA, homology screening and DNA and amino acid sequence determination and analysis [Trombley 2015]; gene lptA, DNA and amino acid sequence determination and analysis, recombinant expression in Escherichia coli [Trombley 2015]
Names used in [Haemophilus] ducreyi: HD_0852 [Trombley 2015]; lipid A PEA transferase [Trombley 2015]; LptA [Trombley 2015]; PEA transferase [Trombley 2015]; phosphoethanolamine transferase [Trombley 2015]

Protein in Neisseria meningitidis serogroup B: lptA (Q7DDQ9) [Sherman 2014]; NMB1638 (Q7DD94) [van t Hag 2017]
Substrates and products in Neisseria meningitidis serogroup B: 1,2-dioleoyl-sn-glycero-3-phosphoethanolamine + monoolein -> 1,2-dioleoyl-sn-glycerol + 2-oleoyl-sn-glycero-1-phosphoethanolamine [van t Hag 2017]; 1,2-dipalmitoyl-sn-glycero-3-phosphoethanolamine + monoolein -> 1,2-dipalmitoyl-sn-glycerol + 2-oleoyl-sn-glycero-1-phosphoethanolamine [van t Hag 2017]
Function in Neisseria meningitidis serogroup B: malfunction (the phenotypes of Neisseria meningitidis strains lacking LptB, LptC, LptH (homologue of Escherichia coli LptA), LptF, and LptG are identical to those lacking LptD or MsbA, i.e. the knockout mutants are viable but leaky and produce only very little LPS, which is not present at the cell surface) [Sherman 2014]; physiological function (the enzyme is involved in lipopolysaccharide (LPS) transport. LptA binds lipid A, it might act as a chaperone, assisting the amphipathic LPS molecules to pass through the aqueous periplasm. LptB, LptC, LptF, LptG, and LptH(LptA) are essential components of the LPS transport system in the important model organism for outer membrane biogenesis, Neisseria meningitidis, as they are in Escherichia coli. LptA binds to LptC but not to LptE) [Sherman 2014]
Localisation in Neisseria meningitidis serogroup B: periplasm [Sherman 2014]
Cloning in Neisseria meningitidis serogroup B: expression in Escherichia coli [van t Hag 2017]
Application in Neisseria meningitidis serogroup B: synthesis (EptA remains active despite encapsulation within a nanostructured bicontinuous cubic phase and displays full transfer of the phosphoethanolamine group from a 1,2-dioleoyl-glycero-phosphoethanolamine doped lipid to monoolein, which makes up the bicontinuous cubic phase) [van t Hag 2017]
Names used in Neisseria meningitidis serogroup B: LptA [Sherman 2014]; LptH [Sherman 2014]; EptA [van t Hag 2017]; NMB1638 [van t Hag 2017]

Protein in Pseudomonas aeruginosa: A0A069Q704 (gene eptA) [Nowicki 2015]
Natural substrates and products in Pseudomonas aeruginosa: diacylphosphatidylethanolamine + lipid A -> diacylglycerol + lipid A 4'-(2-aminoethyl diphosphate) [Nowicki 2015]
Substrates and products in Pseudomonas aeruginosa: diacylphosphatidylethanolamine + lipid A -> diacylglycerol + lipid A 4'-(2-aminoethyl diphosphate) (Pseudomonas aeruginosa lipid A, enzyme EptAPa-dependent addition of pEtN to the 4' phosphate group of BN2 and PA14 lipid A) [Nowicki 2015]
Metals and ions in Pseudomonas aeruginosa: Zn2+ (extracellular zinc induces phosphoethanolamine addition to Pseudomonas aeruginosa lipid A via the ColRS two-component system) [Nowicki 2015]
Function in Pseudomonas aeruginosa: malfunction (deletion of colR and of eptA results in loss of Zn2+-induced phosphatidylethanolamine modification of Pseudomonas aeruginosa lipid A. colR deletion mutant complementation restores Zn2+-dependent eptAPa transcription by more than fourfold) [Nowicki 2015]; physiological function (Gram-negative bacteria survive harmful environmental stressors by modifying their outer membrane. Much of this protection is afforded upon remodeling of the lipid A region of the major surface molecule lipopolysaccharide. Addition of cationic substituents, such as 4-amino-4-deoxy-L-arabinose (L-Ara4N) and phosphoethanolamine (pEtN) at the lipid A phosphate groups, is often induced in response to specific environmental flux stabilizing the outer membrane. ColR specifically induces pEtN addition to lipid A in lieu of L-Ara4N when Zn2+ is present) [Nowicki 2015]
Expression in Pseudomonas aeruginosa: transcription of the enzyme eptAPa is regulated by zinc via the ColRS two-component system. The two-component system response regulator ColR activates eptAPa transcription. Transcription of eptAPa is induced by 2 mM ZnSO4 approximately 21fold [Nowicki 2015]
Variants in Pseudomonas aeruginosa: lipid A prepared from the PA14DELTAeptAPa mutant shows no phosphatidylethanolamine modification when Zn2+ is added to the media [Nowicki 2015]
Cloning in Pseudomonas aeruginosa: gene eptA, quantitative and semi-quantitative reverse-transcriptase (RT) PCR enzyme expression analysis [Nowicki 2015]
Names used in Pseudomonas aeruginosa: EptAPa [Nowicki 2015]; pEtN transferase [Nowicki 2015]

Protein in Campylobacter jejuni 81-176: A0A3X8T8A0 (gene cj0256 or eptC) [Cullen 2013, Cullen 2012]; A0A3Z8TVG8 [Fage 2014]
Natural substrates and products in Campylobacter jejuni 81-176: diacylphosphatidylethanolamine + flagellar rod protein FlgG -> ? [Cullen 2013, Cullen 2012, Fage 2014]; diacylphosphatidylethanolamine + lipid A -> diacylglycerol + lipid A 1-(2-aminoethyl diphosphate) [Cullen 2013, Cullen 2012, Fage 2014]; diacylphosphatidylethanolamine + lipid A -> diacylglycerol + lipid A 4'-(2-aminoethyl diphosphate) [Cullen 2013, Cullen 2012]; enzyme EptC catalyzes the addition of phosphoethanolamine to the first heptose sugar (Hep I) of the inner core oligosaccharide of Campylobacter jejuni lipooligosaccharide [Cullen 2013]; pEtN transferase, EptC, modifies an array of cell-surface molecules and the N-linked glycans of numerous glycoproteins [Fage 2014]
Substrates and products in Campylobacter jejuni 81-176: diacylphosphatidylethanolamine + flagellar rod protein FlgG -> ? (FlgG is modified at a single site Thr75, EptC is unable to modify other amino acids (e.g. serine and tyrosine), mass spectroscopic analysis, overview) [Cullen 2012]; diacylphosphatidylethanolamine + flagellar rod protein FlgG -> ? (EptC transfers phosphoethanolamine from the head groups of phosphatidylethanolamine onto Thr75 of FlgG proteins) [Fage 2014]; diacylphosphatidylethanolamine + lipid A -> diacylglycerol + lipid A 1-(2-aminoethyl diphosphate) (EptC transfers phosphoethanolamine from the head groups of phosphatidylethanolamine onto the LOS core and phosphates of lipid A) [Fage 2014]

Protein in Shigella flexneri: opt (S4UV19) (several different strains) [Knirel 2013]
Natural substrates and products in Shigella flexneri: diacylphosphatidylethanolamine + O-antigen serotype 4av -> diacylglycerol + O-antigen serotype 4av (2-aminoethyl diphosphate) (product: the serotype 4av O-antigen has the phosphoethanolamine at position 3 of RhaIII (major) or both RhaII and RhaIII (minor)) [Knirel 2013]; diacylphosphatidylethanolamine + O-antigen serotype Xv -> diacylglycerol + O-antigen serotype Xv (2-aminoethyl diphosphate) (product: the serotype Xv O-antigen has the phosphoethanolamine on RhaII) [Knirel 2013]; diacylphosphatidylethanolamine + O-antigen serotype Yv -> diacylglycerol + O-antigen serotype Yv 3-(2-aminoethyl diphosphate) (product: the serotype Yv O-antigen has the same basic carbohydrate backbone structure as that of the classical serotype Y, but differs in the presence of phosphoethanolamine at position 3 of RhaIII (major) or both RhaII and RhaIII (minor)) [Knirel 2013]
Substrates and products in Shigella flexneri: diacylphosphatidylethanolamine + O-antigen serotype Xv -> diacylglycerol + O-antigen serotype Xv (2-aminoethyl diphosphate) (product: in serotype Yv, mono- and bisphosphorylated O-units generate a block-copolymeric structure, the former being partially O-acetylated at position 6 of GlcNAc and the latter lacking O-acetylation. The serotype Xv O-antigen has the phosphoethanolamine on RhaII) [Knirel 2013]; NMR spectroscopic analysis of O-antigen substrates and products, detailed overview [Knirel 2013]
Function in Shigella flexneri: physiological function (in Shigella flexneri serotype X and 4a variants called Xv and 4av, respectively, O-antigen modification with phosphoethanolamine (PEtN) is identified, which is encoded by a plasmid-borne gene lpt-O for a PEtN-transferase and confers the monoclonal antibody IV-1(MASF IV-1) determinant to the bacteria. A correlation between the serotype-specific PEtN modification pattern and the lpt-O variation in different serotypes: lpt-ORII in serotype Xv is better tuned for phosphorylation of RhaII and lpt-ORIII in serotypes Yv and 4av for phosphorylation of RhaII) [Knirel 2013]
Cloning in Shigella flexneri: gene lpt-O [Knirel 2013]
Names used in Shigella flexneri: lpt-O [Knirel 2013]; PEtN-transferase [Knirel 2013]

References:
[Herrera 2010] Herrera, C.M.; Hankins, J.V.; Trent, M.S. Activation of PmrA inhibits LpxT-dependent phosphorylation of lipid A promoting resistance to antimicrobial peptides (2010), Mol. Microbiol., 76, 1444-1460.
[Handing 2015] Handing, J.W.; Criss, A.K. The lipooligosaccharide-modifying enzyme LptA enhances gonococcal defence against human neutrophils (2015), Cell. Microbiol., 17, 910-921.
[Lewis 2009] Lewis, L.A.; Choudhury, B.; Balthazar, J.T.; Martin, L.E.; Ram, S.; Rice, P.A.; Stephens, D.S.; Carlson, R.; Shafer, W.M.; Infect. Immun. 77, 1112-1120 (2009) Phosphoethanolamine substitution of lipid A and resistance of Neisseria gonorrhoeae to cationic antimicrobial peptides and complement-mediated killing by normal human serum
[Lewis 2013] Lewis, L.A.; Shafer, W.M.; Dutta Ray, T.; Ram, S.; Rice, P.A. Phosphoethanolamine residues on the lipid A moiety of Neisseria gonorrhoeae lipooligosaccharide modulate binding of complement inhibitors and resistance to complement killing (2013), Infect. Immun., 81, 33-42.
[Cullen 2013] Cullen, T.W.; O'Brien, O.P.; Hendrixson, D.R.; Giles, D.K.; Hobb, R.I.; Thompson, S.A.; Brodbelt, J.S.; Trent, M.S.; Infect. Immun. 81, 430-4440 (2013) EptC of Campylobacter jejuni mediates phenotypes involved in host interactions and virulence
[Lee 2004] Lee, H.; Hsu, F.F.; Turk, J.; Groisman, E.A. The PmrA-regulated pmrC gene mediates phosphoethanolamine modification of lipid A and polymyxin resistance in Salmonella enterica (2004), J. Bacteriol., 186, 4124-4133.
[Tamayo 2005] Tamayo, R.; Choudhury, B.; Septer, A.; Merighi, M.; Carlson, R.; Gunn, J.S. Identification of cptA, a PmrA-regulated locus required for phosphoethanolamine modification of the Salmonella enterica serovar typhimurium lipopolysaccharide core (2005), J. Bacteriol., 187, 3391-3399.
[Cullen 2012] Cullen, T.W.; Madsen, J.A.; Ivanov, P.L.; Brodbelt, J.S Trent, M.S.: Characterization of unique modification of flagellar rod protein FlgG by Campylobacter jejuni lipid A phosphoethanolamine transferase, linking bacterial locomotion and antimicrobial peptide resistance (2012), J. Biol. Chem., 287, 326-3336.
[Farizano 2012] Farizano, J.V.; Pescaretti, M.d.e..L.; Lopez, F.E.; Hsu, F.F.; Delgado, M.A. The PmrAB system-inducing conditions control both lipid A remodeling and O-antigen length distribution, influencing the Salmonella typhimurium-host interactions (2012), J. Biol. Chem., 287, 38778-38789.
[Gunn 1998] Gunn, J.S.; Lim, K.B.; Krueger, J.; Kim, K.; Guo, L.; Hackett, M.; Miller, S.I. PmrA-PmrB-regulated genes necessary for 4-aminoarabinose lipid A modification and polymyxin resistance (1998), Mol. Microbiol., 27, 1171-1182.
[Trombley 2015] Trombley, M.P.; Post, D.M.; Rinker, S.D.; Reinders, L.M.; Fortney, K.R.; Zwickl, B.W.; Janowicz, D.M.; Baye, F.M.; Katz, B.P.; Spinola, S.M.; Bauer, M.E. Phosphoethanolamine transferase LptA in Haemophilus ducreyi modifies lipid A and contributes to human defensin resistance in vitro (2015), PLoS ONE, 10, e0124373.
[Cullen 2010] Cullen, T.; Trent, M.; Proc. Natl. Acad. Sci. USA 107, 5160-5165 (2010) A link between the assembly of flagella and lipooligosaccharide of the gram-negative bacterium Campylobacter jejuni
[Packiam 2014] Packiam, M.; Yedery, R.D.; Begum, A.A.; Carlson, R.W.; Ganguly, J.; Sempowski, G.D.; Ventevogel, M.S.; Shafer, W.M.; Jerse, A.E. Phosphoethanolamine decoration of Neisseria gonorrhoeae lipid A plays a dual immunostimulatory and protective role during experimental genital tract infection (2014), Infect. Immun., 82, 2170-2179.
[Nowicki 2015] Nowicki, E.M.; OBrien, J.P.; Brodbelt, J.S.; Trent, M.S. Extracellular zinc induces phosphoethanolamine addition to Pseudomonas aeruginosa lipid A via the ColRS two-component system (2015), Mol. Microbiol., 97, 166-178.
[Fage 2014] Fage, C.D.; Brown, D.B.; Boll, J.M.; Keatinge-Clay, A.T.; Trent, M.S. Crystallographic study of the phosphoethanolamine transferase EptC required for polymyxin resistance and motility in Campylobacter jejuni (2014), Acta Crystallogr. Sect. D, 70, 2730-2739.
[Knirel 2013] Knirel, Y.A.; Lan, R.; Senchenkova, S.N.; Wang, J.; Shashkov, A.S.; Wang, Y.; Perepelov, A.V.; Xiong, Y.; Xu, J.; Sun, Q. O-antigen structure of Shigella flexneri serotype Yv and effect of the lpt-O gene variation on phosphoethanolamine modification of S. flexneri O-antigens (2013), Glycobiology, 23, 475-485.
[Sherman 2014] Sherman, D.J.; Lazarus, M.B.; Murphy, L.; Liu, C.; Walker, S.; Ruiz, N.; Kahne, D. Decoupling catalytic activity from biological function of the ATPase that powers lipopolysaccharide transport (2014), Proc. Natl. Acad. Sci. USA, 111, 4982-4987 .
[van t Hag 2017] van t Hag, L.; Anandan, A.; Seabrook, S.A.; Gras, S.L.; Drummond, C.J.; Vrielink, A.; Conn, C.E. Direct demonstration of lipid phosphorylation in the lipid bilayer of the biomimetic bicontinuous cubic phase using the confined enzyme lipid A phosphoethanolamine transferase (2017), Soft Matter, 13, 1493-1504 .